Curated chemical-gene interactions, Comparative Toxicogenomics Database (part 33 of 41)
Organism: Mus musculus

- NLRP3 protein affects the reaction [[[[Air Pollutants results in increased abundance of Particulate Matter] which results in increased susceptibility to the compound] which affects glucose metabolic process] which results in increased abundance of Glucose], in Blood (PMID 37062408)
- Tetrachlorodibenzodioxin affects the reaction [the compound affects glucose metabolic process], in Serum (PMID 37115651)
- trelagliptin inhibits the reaction [[the compound affects glucose metabolic process] which results in increased abundance of Glucose], in Blood (PMID 33421258)
- [the compound co-treated with 2,2',4,4'-tetrabromodiphenyl ether] results in increased glutamine biosynthetic process, in Serum (PMID 29523931)
- alisol B inhibits the reaction [[the compound co-treated with Carbon Tetrachloride] results in decreased glutathione biosynthetic process], in Liver (PMID 35745142)
- Arsenic promotes the reaction [the compound results in decreased glutathione biosynthetic process], in Lung (PMID 29741077)
- [the compound co-treated with Carbon Tetrachloride] results in decreased glutathione biosynthetic process, in Liver (PMID 35745142)
- the compound results in decreased glutathione biosynthetic process, in Liver (PMID 22198281, 27311796)
- the compound results in decreased glutathione biosynthetic process, in Erythrocytes (PMID 26680107)
- the compound results in decreased glutathione biosynthetic process, in Kidney (PMID 26680107)
- the compound results in decreased glutathione biosynthetic process, in Heart (PMID 27260466, 29387111)
- the compound results in decreased glutathione biosynthetic process, in Liver, Mitochondria (PMID 29755549)
- the compound results in decreased glutathione biosynthetic process, in Erythrocytes, Mitochondria (PMID 28593471)
- the compound results in decreased glutathione biosynthetic process, in Lung (PMID 29741077)
- [Fructose co-treated with the compound] results in decreased glutathione biosynthetic process, in Heart, Mitochondria (PMID 28916335)
- naringin inhibits the reaction [the compound results in decreased glutathione biosynthetic process], in Liver (PMID 22198281)
- NFE2L2 protein affects the reaction [the compound results in decreased glutathione biosynthetic process], in Liver (PMID 27311796)
- Quercetin inhibits the reaction [the compound results in decreased glutathione biosynthetic process], in Heart (PMID 27260466)
- Resveratrol inhibits the reaction [the compound results in decreased glutathione biosynthetic process], in Heart (PMID 27260466)
- sodium arsenite promotes the reaction [the compound results in decreased glutathione biosynthetic process], in Liver, Mitochondria (PMID 29755549)
- sodium arsenite promotes the reaction [the compound results in decreased glutathione biosynthetic process], in Erythrocytes, Mitochondria (PMID 28593471)
- sodium arsenite promotes the reaction [the compound results in decreased glutathione biosynthetic process], in Heart (PMID 29387111)
- Thioctic Acid inhibits the reaction [the compound results in decreased glutathione biosynthetic process], in Heart (PMID 27260466)
- Thymol inhibits the reaction [the compound results in decreased glutathione biosynthetic process], in Erythrocytes (PMID 26680107)
- Thymol inhibits the reaction [the compound results in decreased glutathione biosynthetic process], in Kidney (PMID 26680107)
- troxerutin inhibits the reaction [[Fructose co-treated with the compound] results in decreased glutathione biosynthetic process], in Heart, Mitochondria (PMID 28916335)
- alisol B inhibits the reaction [[the compound co-treated with Carbon Tetrachloride] results in increased glutathione catabolic process], in Liver (PMID 35745142)
- [the compound co-treated with Carbon Tetrachloride] results in increased glutathione catabolic process, in Liver (PMID 35745142)
- AM 251 inhibits the reaction [[the compound affects glutathione metabolic process] which results in decreased abundance of Glutathione], in Liver (PMID 26847930)
- the compound affects glutathione metabolic process, in Liver (PMID 26847930, 28283972, 33421258)
- the compound affects glutathione metabolic process, in Testis (PMID 37952698)
- [the compound affects glutathione metabolic process] which results in decreased abundance of Glutathione, in Liver (PMID 26847930, 28283972, 33421258)
- [the compound affects glutathione metabolic process] which results in decreased abundance of Glutathione, in Testis (PMID 37952698)
- [the compound affects glutathione metabolic process] which results in increased abundance of Glutathione Disulfide, in Testis (PMID 37952698)
- [the compound co-treated with Dietary Sucrose] affects glutathione metabolic process, in Liver (PMID 21462320)
- [[the compound co-treated with Dietary Sucrose] affects glutathione metabolic process] which results in decreased abundance of Glutathione, in Liver (PMID 21462320)
- the compound results in increased glutathione metabolic process, in Kidney (PMID 26655953)
- obeticholic acid inhibits the reaction [the compound results in increased glutathione metabolic process], in Kidney (PMID 26655953)
- Quercetin inhibits the reaction [[the compound co-treated with Dietary Sucrose] affects glutathione metabolic process], in Liver (PMID 21462320)
- Quercetin inhibits the reaction [[[the compound co-treated with Dietary Sucrose] affects glutathione metabolic process] which results in decreased abundance of Glutathione], in Liver (PMID 21462320)
- sodium arsenite inhibits the reaction [the compound affects glutathione metabolic process], in Liver (PMID 28283972)
- sodium arsenite inhibits the reaction [[the compound affects glutathione metabolic process] which results in decreased abundance of Glutathione], in Liver (PMID 28283972)
- Sodium Selenite promotes the reaction [[Streptozocin co-treated with the compound] results in increased glutathione metabolic process], in Liver (PMID 26522834)
- SR 48692 affects the reaction [[the compound affects glutathione metabolic process] which results in decreased abundance of Glutathione], in Testis (PMID 37952698)
- SR 48692 affects the reaction [[the compound affects glutathione metabolic process] which results in increased abundance of Glutathione Disulfide], in Testis (PMID 37952698)
- [Streptozocin co-treated with the compound] results in increased glutathione metabolic process, in Liver (PMID 26522834)
- trelagliptin inhibits the reaction [[the compound affects glutathione metabolic process] which results in decreased abundance of Glutathione], in Liver (PMID 33421258)
- 7-hydroxycoumarin inhibits the reaction [the compound results in decreased glutathione peroxidase activity], in Liver (PMID 24661945)
- [APOE protein affects the susceptibility to the compound] which affects glutathione peroxidase activity, in Liver (PMID 32976958)
- Atorvastatin inhibits the reaction [[APOE protein affects the susceptibility to the compound] which affects glutathione peroxidase activity], in Liver (PMID 32976958)
- [CCL7 protein results in increased susceptibility to [the compound co-treated with Cholesterol, Dietary]] which results in increased glutathione peroxidase activity, in Liver (PMID 23462015)
- the compound promotes the reaction [Acrylamide results in decreased glutathione peroxidase activity], in Epididymis (PMID 20158387)
- the compound results in decreased glutathione peroxidase activity, in Liver (PMID 22198281, 24661945)
- the compound results in decreased glutathione peroxidase activity, in Erythrocytes (PMID 26680107)
- the compound results in decreased glutathione peroxidase activity, in Kidney (PMID 26680107)
- Diethylhexyl Phthalate promotes the reaction [[Streptozocin co-treated with the compound co-treated with Dietary Sugars] results in decreased glutathione peroxidase activity], in Brain (PMID 32303808)
- Diethylhexyl Phthalate promotes the reaction [[Streptozocin co-treated with the compound] results in decreased glutathione peroxidase activity], in Liver (PMID 33484791)
- [Fructose co-treated with the compound] results in decreased glutathione peroxidase activity, in Heart, Mitochondria (PMID 28916335)
- ginkgolide B inhibits the reaction [[APOE protein affects the susceptibility to the compound] which affects glutathione peroxidase activity], in Liver (PMID 32976958)
- Hymecromone inhibits the reaction [the compound results in decreased glutathione peroxidase activity], in Liver (PMID 24661945)
- naringin inhibits the reaction [the compound results in decreased glutathione peroxidase activity], in Liver (PMID 22198281)
- scutellarin inhibits the reaction [[Streptozocin co-treated with the compound] results in decreased glutathione peroxidase activity], in Heart (PMID 34610774)
- [Streptozocin co-treated with the compound co-treated with Dietary Sugars] results in decreased glutathione peroxidase activity, in Brain (PMID 32303808)
- [Streptozocin co-treated with the compound] results in decreased glutathione peroxidase activity, in Heart (PMID 34610774)
- [Streptozocin co-treated with the compound] results in decreased glutathione peroxidase activity, in Liver (PMID 33484791)
- Thymol inhibits the reaction [the compound results in decreased glutathione peroxidase activity], in Erythrocytes (PMID 26680107)
- Thymol inhibits the reaction [the compound results in decreased glutathione peroxidase activity], in Kidney (PMID 26680107)
- troxerutin inhibits the reaction [[Fructose co-treated with the compound] results in decreased glutathione peroxidase activity], in Heart, Mitochondria (PMID 28916335)
- the compound results in decreased glutathione transferase activity, in Liver (PMID 29704577)
- the compound results in decreased glutathione transferase activity, in Erythrocytes (PMID 26680107)
- the compound results in decreased glutathione transferase activity, in Kidney (PMID 26680107)
- scutellarin inhibits the reaction [[Streptozocin co-treated with the compound] results in decreased glutathione transferase activity], in Heart (PMID 34610774)
- [Streptozocin co-treated with the compound] results in decreased glutathione transferase activity, in Heart (PMID 34610774)
- [testosterone 17 beta-cypionate co-treated with the compound] results in decreased glutathione transferase activity, in Liver (PMID 29704577)
- Thymol inhibits the reaction [the compound results in decreased glutathione transferase activity], in Erythrocytes (PMID 26680107)
- Thymol inhibits the reaction [the compound results in decreased glutathione transferase activity], in Kidney (PMID 26680107)
- [[perfluorohexanesulfonic acid co-treated with the compound co-treated with Dietary Carbohydrates] affects glycerophospholipid metabolic process] which affects the abundance of Glycerophospholipids, in Serum (PMID 32991729)
- the compound results in decreased glycogen catabolic process, in Adipocytes (PMID 19030233)
- celastrol affects the reaction [[[the compound affects the susceptibility to INS1 protein] which affects glycogen metabolic process] which affects the abundance of Glycogen], in Quadriceps Muscle (PMID 35679966)
- celastrol inhibits the reaction [[the compound affects glycogen metabolic process] which results in decreased abundance of Glycogen], in Quadriceps Muscle (PMID 35679966)
- celastrol inhibits the reaction [[the compound affects glycogen metabolic process] which results in decreased abundance of Uridine Diphosphate Glucose], in Quadriceps Muscle (PMID 35679966)
- the compound affects glycogen metabolic process, in Liver (PMID 32780721)
- the compound affects glycogen metabolic process, in Quadriceps Muscle (PMID 35679966)
- [the compound affects glycogen metabolic process] which results in decreased abundance of Glycogen, in Liver (PMID 32780721)
- [the compound affects glycogen metabolic process] which results in decreased abundance of Glycogen, in Quadriceps Muscle (PMID 35679966)
- [the compound affects glycogen metabolic process] which results in decreased abundance of Uridine Diphosphate Glucose, in Quadriceps Muscle (PMID 35679966)
- [the compound affects the susceptibility to INS1 protein] which affects glycogen metabolic process, in Quadriceps Muscle (PMID 35679966)
- [[the compound affects the susceptibility to INS1 protein] which affects glycogen metabolic process] which affects the abundance of Glycogen, in Quadriceps Muscle (PMID 35679966)
- Diethylhexyl Phthalate promotes the reaction [[[Streptozocin co-treated with the compound] results in increased glycogen metabolic process] which results in decreased abundance of Glycogen], in Liver (PMID 33484791)
- [INSR protein affects the susceptibility to the compound] which affects glycogen metabolic process, in Liver (PMID 34801552)
- [[INSR protein affects the susceptibility to the compound] which affects glycogen metabolic process] which affects the abundance of Glycogen, in Liver (PMID 34801552)
- [propiconazole affects the susceptibility to the compound] which affects glycogen metabolic process, in Liver (PMID 39718591)
- [[propiconazole affects the susceptibility to the compound] which affects glycogen metabolic process] which affects the abundance of Glycogen, in Liver (PMID 39718591)
- [Streptozocin co-treated with the compound] results in increased glycogen metabolic process, in Liver (PMID 33484791)
- [[Streptozocin co-treated with the compound] results in increased glycogen metabolic process] which results in decreased abundance of Glycogen, in Liver (PMID 33484791)
- celastrol inhibits the reaction [[the compound affects glycolytic process] which results in decreased abundance of 3-phosphoglycerate], in Quadriceps Muscle (PMID 35679966)
- celastrol inhibits the reaction [[the compound affects glycolytic process] which results in decreased abundance of fructose-6-phosphate], in Quadriceps Muscle (PMID 35679966)
- celastrol inhibits the reaction [[the compound affects glycolytic process] which results in decreased abundance of glucose-1-phosphate], in Quadriceps Muscle (PMID 35679966)
- celastrol inhibits the reaction [[the compound affects glycolytic process] which results in decreased abundance of Glucose-6-Phosphate], in Quadriceps Muscle (PMID 35679966)
- celastrol inhibits the reaction [[the compound affects glycolytic process] which results in decreased abundance of Pyruvic Acid], in Quadriceps Muscle (PMID 35679966)
- celastrol inhibits the reaction [[the compound affects glycolytic process] which results in increased abundance of Lactic Acid], in Quadriceps Muscle (PMID 35679966)
- celastrol inhibits the reaction [the compound results in decreased glycolytic process], in Quadriceps Muscle (PMID 35679966)
- the compound affects glycolytic process, in Quadriceps Muscle (PMID 35679966)
- [the compound affects glycolytic process] which results in decreased abundance of 3-phosphoglycerate, in Quadriceps Muscle (PMID 35679966)
- [the compound affects glycolytic process] which results in decreased abundance of fructose-6-phosphate, in Quadriceps Muscle (PMID 35679966)
- [the compound affects glycolytic process] which results in decreased abundance of glucose-1-phosphate, in Quadriceps Muscle (PMID 35679966)
- [the compound affects glycolytic process] which results in decreased abundance of Glucose-6-Phosphate, in Quadriceps Muscle (PMID 35679966)
- [the compound affects glycolytic process] which results in decreased abundance of Pyruvic Acid, in Quadriceps Muscle (PMID 35679966)
- [the compound affects glycolytic process] which results in increased abundance of Lactic Acid, in Quadriceps Muscle (PMID 35679966)
- the compound results in decreased glycolytic process, in Adipocytes (PMID 19030233)
- the compound results in decreased glycolytic process, in Quadriceps Muscle (PMID 35679966)
- the compound results in decreased grooming behavior (PMID 38838945)
- [Tetrachlorodibenzodioxin co-treated with the compound] results in decreased grooming behavior (PMID 38838945)
- the compound affects hemoglobin metabolic process, in Blood (PMID 37719200)
- [the compound co-treated with Cholesterol, Dietary co-treated with Dietary Sucrose co-treated with Fructose co-treated with Ethanol] results in increased hepatic stellate cell activation, in Hepatic Stellate Cells (PMID 37271273)
- [[the compound co-treated with Cholesterol, Dietary co-treated with Dietary Sucrose co-treated with Fructose co-treated with Ethanol] results in increased hepatic stellate cell activation] which results in increased expression of ACTA2 protein, in Hepatic Stellate Cells (PMID 37271273)
- the compound results in decreased histone H3-K18 acetylation, in Pancreas (PMID 28077572)
- the compound results in decreased histone H3-K23 acetylation, in Adipose Tissue, White (PMID 28077572)
- the compound results in decreased histone H3-K23 acetylation, in Pancreas (PMID 28077572)
- the compound results in decreased histone H3-K27 trimethylation, in Liver (PMID 36828244)
- lac dye inhibits the reaction [the compound results in decreased histone H3-K27 trimethylation], in Liver (PMID 36828244)
- the compound results in increased histone H3-K36 dimethylation, in Liver (PMID 36828244)
- lac dye inhibits the reaction [the compound results in increased histone H3-K36 dimethylation], in Liver (PMID 36828244)
- Melatonin inhibits the reaction [[Particulate Matter co-treated with the compound] results in increased histone H3K9 demethylase activity], in Testis, Spermatozoa (PMID 37994397)
- [Particulate Matter co-treated with the compound] results in increased histone H3K9 demethylase activity, in Testis, Spermatozoa (PMID 37994397)
- [Streptozocin co-treated with the compound] results in increased histone H4-K16 deacetylation, in Liver (PMID 29127188)
- the compound affects homocysteine metabolic process, in Serum (PMID 29986310)
- [the compound affects homocysteine metabolic process] which results in increased abundance of Homocysteine, in Serum (PMID 29986310)
- Folic Acid inhibits the reaction [[the compound affects homocysteine metabolic process] which results in increased abundance of Homocysteine], in Serum (PMID 29986310)
- [Allura Red AC Dye co-treated with the compound] affects host-mediated regulation of intestinal microbiota composition, in Feces (PMID 37719200)
- the compound affects host-mediated regulation of intestinal microbiota composition, in Intestines (PMID 36687627)
- the compound affects host-mediated regulation of intestinal microbiota composition, in Feces (PMID 37719200)
- [the compound co-treated with 2,2',4,4'-tetrabromodiphenyl ether] affects host-mediated regulation of intestinal microbiota composition, in Gastrointestinal Tract (PMID 29523931)
- [the compound co-treated with methylmercuric chloride] affects host-mediated regulation of intestinal microbiota composition, in Intestines (PMID 39921560)
- [the compound co-treated with Streptozocin] results in decreased host-mediated regulation of intestinal microbiota composition, in Cecum (PMID 29382564)
- the compound results in decreased host-mediated regulation of intestinal microbiota composition, in Cecum (PMID 29382564)
- the compound results in decreased host-mediated regulation of intestinal microbiota composition, in Intestines (PMID 30597221)
- the compound results in decreased host-mediated regulation of intestinal microbiota composition, in Feces (PMID 35390440)
- [the compound results in decreased host-mediated regulation of intestinal microbiota composition] which results in increased abundance of Lipopolysaccharides, in Serum (PMID 35390440)
- the compound results in increased host-mediated regulation of intestinal microbiota composition, in Gastrointestinal Tract (PMID 26633823)
- Dronabinol inhibits the reaction [the compound results in increased host-mediated regulation of intestinal microbiota composition], in Gastrointestinal Tract (PMID 26633823)
- lorcaserin inhibits the reaction [the compound affects host-mediated regulation of intestinal microbiota composition], in Intestines (PMID 36687627)
- Phentermine inhibits the reaction [the compound affects host-mediated regulation of intestinal microbiota composition], in Intestines (PMID 36687627)
- Plant Oils inhibits the reaction [the compound results in decreased host-mediated regulation of intestinal microbiota composition], in Intestines (PMID 30597221)
- tectorigenin inhibits the reaction [the compound results in decreased host-mediated regulation of intestinal microbiota composition], in Feces (PMID 35390440)
- tectorigenin inhibits the reaction [[the compound results in decreased host-mediated regulation of intestinal microbiota composition] which results in increased abundance of Lipopolysaccharides], in Serum (PMID 35390440)
- 7-hydroxycoumarin inhibits the reaction [the compound results in increased hydrogen peroxide biosynthetic process], in Liver, Cytosol (PMID 24661945)
- the compound results in increased hydrogen peroxide biosynthetic process, in Liver, Cytosol (PMID 24661945)
- Hymecromone inhibits the reaction [the compound results in increased hydrogen peroxide biosynthetic process], in Liver, Cytosol (PMID 24661945)
- 1,1-dimethylbutyl-1-deoxy-Delta(9)-THC inhibits the reaction [the compound results in increased inflammatory response], in Epididymis, Adipose Tissue (PMID 32949586)
- 3-(4-(4-(3-methyl-1-phenyl-1H-pyrazol-5-yl)piperazin-1-yl)pyrrolidin-2-ylcarbonyl)thiazolidine affects the reaction [[the compound co-treated with Sodium Glutamate] affects inflammatory response], in Liver (PMID 26670228)
- Acetylcysteine inhibits the reaction [[bisphenol A co-treated with the compound co-treated with Cholesterol co-treated with Cholic Acid] affects inflammatory response], in Liver (PMID 35622622)
- [APOE protein affects the susceptibility to the compound] which affects inflammatory response, in Liver (PMID 32976958)
- [bisphenol A co-treated with the compound co-treated with Cholesterol co-treated with Cholic Acid] affects inflammatory response, in Liver (PMID 35622622)
- [the compound co-treated with Arsenic] results in increased inflammatory response, in Lung (PMID 29741077)
- [the compound co-treated with Dietary Carbohydrates] results in increased inflammatory response, in Adipocytes (PMID 28649594)
- [the compound co-treated with Sodium Glutamate] affects inflammatory response, in Liver (PMID 26670228)
- the compound results in increased inflammatory response, in Liver (PMID 30120929)
- the compound results in increased inflammatory response, in Epididymis, Adipose Tissue (PMID 32949586)
- [Dietary Sugars co-treated with the compound co-treated with Streptozocin] results in increased inflammatory response, in Liver (PMID 31743741)
- perilla seed oil inhibits the reaction [[Dietary Sugars co-treated with the compound co-treated with Streptozocin] results in increased inflammatory response], in Liver (PMID 31743741)
- [Streptozocin co-treated with the compound] results in increased inflammatory response, in Liver (PMID 32410268)
- [Streptozocin co-treated with the compound] results in increased inflammatory response, in Heart (PMID 34610774)
- the compound affects inositol metabolic process, in Colon, Epithelium (PMID 29346762)
- the compound affects inositol metabolic process, in Serum (PMID 33070067)
- [the compound affects inositol metabolic process] which results in decreased abundance of scyllitol, in Serum (PMID 33070067)
- [the compound affects inositol metabolic process] which results in increased abundance of Inositol, in Colon, Epithelium (PMID 29346762)
- the compound results in decreased insecticide metabolic process, in Microsomes, Liver (PMID 29097212)
- [the compound results in decreased insecticide metabolic process] which results in decreased chemical synthesis of O,O-diethyl O-3,5,6-trichloro-2-pyridyl phosphate, in Microsomes, Liver (PMID 29097212)
- [the compound affects insulin metabolic process] which results in increased abundance of Insulin, in Plasma (PMID 36375515)
- Metformin inhibits the reaction [[the compound affects insulin metabolic process] which results in increased abundance of Insulin], in Plasma (PMID 36375515)
- [sodium arsenite co-treated with the compound] affects insulin metabolic process, in Blood, Serum (PMID 36801214)
- [the compound co-treated with Streptozocin] results in increased insulin processing, in Serum (PMID 33812996)
- NUS1 protein inhibits the reaction [[the compound co-treated with Streptozocin] results in increased insulin processing], in Serum (PMID 33812996)
- the compound results in increased insulin secretion, in Blood (PMID 21971952)
- ginsenoside Re inhibits the reaction [the compound results in increased insulin secretion], in Blood (PMID 21971952)
- the compound affects intestinal epithelial structure maintenance, in Plasma (PMID 32735172)
- [the compound affects intestinal epithelial structure maintenance] which results in increased export of fluorescein isothiocyanate dextran, in Plasma (PMID 32735172)
- embelin inhibits the reaction [[the compound affects intestinal epithelial structure maintenance] which results in increased export of fluorescein isothiocyanate dextran], in Plasma (PMID 32735172)
- Orlistat inhibits the reaction [[the compound affects intestinal epithelial structure maintenance] which results in increased export of fluorescein isothiocyanate dextran], in Plasma (PMID 32735172)
- the compound affects iron import into cell, in Liver (PMID 32283200)
- [the compound affects iron import into cell] which results in decreased abundance of Iron, in Liver (PMID 32283200)
- [APOE protein affects the susceptibility to the compound] which affects iron ion homeostasis, in Liver (PMID 32976958)
- Atorvastatin inhibits the reaction [[APOE protein affects the susceptibility to the compound] which affects iron ion homeostasis], in Liver (PMID 32976958)
- ginkgolide B inhibits the reaction [[APOE protein affects the susceptibility to the compound] which affects iron ion homeostasis], in Liver (PMID 32976958)
- [the compound co-treated with 2,2',4,4'-tetrabromodiphenyl ether] results in increased isoleucine biosynthetic process, in Serum (PMID 29523931)
- [the compound co-treated with 2,2',4,4'-tetrabromodiphenyl ether] results in increased lactate biosynthetic process, in Serum (PMID 29523931)
- [propiconazole affects the susceptibility to the compound] which affects L-alanine:2-oxoglutarate aminotransferase activity, in Plasma (PMID 39718591)
- [[propiconazole affects the susceptibility to the compound] which affects L-alanine:2-oxoglutarate aminotransferase activity] which affects the activity of GPT protein, in Plasma (PMID 39718591)
- the compound results in decreased L-ascorbic acid biosynthetic process, in Erythrocytes (PMID 26680107)
- the compound results in decreased L-ascorbic acid biosynthetic process, in Kidney (PMID 26680107)
- Thymol inhibits the reaction [the compound results in decreased L-ascorbic acid biosynthetic process], in Erythrocytes (PMID 26680107)
- Thymol inhibits the reaction [the compound results in decreased L-ascorbic acid biosynthetic process], in Kidney (PMID 26680107)
- Acrylamide promotes the reaction [the compound results in increased L-aspartate:2-oxoglutarate aminotransferase activity] (PMID 30409764)
- [APOE protein affects the susceptibility to the compound] which affects L-aspartate:2-oxoglutarate aminotransferase activity, in Serum (PMID 32976958)
- Atorvastatin inhibits the reaction [[APOE protein affects the susceptibility to the compound] which affects L-aspartate:2-oxoglutarate aminotransferase activity], in Serum (PMID 32976958)
- Benzo(a)pyrene promotes the reaction [the compound results in increased L-aspartate:2-oxoglutarate aminotransferase activity], in Serum (PMID 31730885)
- [Cholesterol, Dietary co-treated with the compound] results in increased L-aspartate:2-oxoglutarate aminotransferase activity, in Serum (PMID 32923658)
- the compound affects L-aspartate:2-oxoglutarate aminotransferase activity, in Plasma (PMID 32023857)
- the compound results in increased L-aspartate:2-oxoglutarate aminotransferase activity, in Liver (PMID 29653099)
- the compound results in increased L-aspartate:2-oxoglutarate aminotransferase activity, in Serum (PMID 31730885)
- the compound results in increased L-aspartate:2-oxoglutarate aminotransferase activity (PMID 30409764)
- [Dietary Sucrose co-treated with the compound] results in increased L-aspartate:2-oxoglutarate aminotransferase activity, in Serum (PMID 39084266)
- ginkgolide B inhibits the reaction [[APOE protein affects the susceptibility to the compound] which affects L-aspartate:2-oxoglutarate aminotransferase activity], in Serum (PMID 32976958)
- herbacetin inhibits the reaction [the compound results in increased L-aspartate:2-oxoglutarate aminotransferase activity], in Liver (PMID 29653099)
- lactucin affects the reaction [the compound affects L-aspartate:2-oxoglutarate aminotransferase activity], in Plasma (PMID 32023857)
- Plant Extracts affects the reaction [[Cholesterol, Dietary co-treated with the compound] results in increased L-aspartate:2-oxoglutarate aminotransferase activity], in Serum (PMID 32923658)
- the compound promotes the reaction [Lead results in decreased learning] (PMID 34742682)
- the compound results in decreased learning (PMID 34742682)
- Lead promotes the reaction [the compound results in decreased learning] (PMID 34742682)
- Tretinoin inhibits the reaction [the compound promotes the reaction [Lead results in decreased learning]] (PMID 34742682)

Compound: Dietary Fats (MeSH D004041)
